Reaction: (11Z)-eicosenoyl-CoA + NADP(+) = (2E,11Z)-eicosadienoyl-CoA + H(+) + NADPH
Mass and charge balanced.

The same reaction in each source database:
- BiGG: Nicotinamide adenine dinucleotide phosphate + 11-cis-eicosenoyl-CoA = H+ + Nicotinamide adenine dinucleotide phosphate - reduced + Trans,cis-2,11-eicosadienoyl-CoA
- MetaCyc: (2E,11Z)-icosa-2,11-dienoyl-CoA + NADPH + H+ => (11Z)-icosenoyl-CoA + NADP+
- Rhea: (2E,11Z)-eicosadienoyl-CoA + NADPH + H(+) = (11Z)-eicosenoyl-CoA + NADP(+)
- ModelSEED: NADPH + H+ + (2E,11Z)-icosa-2,11-dienoyl-CoA = NADP + Icosenoyl-CoA
- VMH: h + Nicotinamide adenine dinucleotide phosphate - reduced + trans,cis-2,11-eicosadienoyl-CoA => Nicotinamide adenine dinucleotide phosphate + 11-cis-eicosenoyl-CoA

Names: RE3229; very-long-chain enoyl-CoA reductase
EC numbers: 1.3.1.93 (very-long-chain enoyl-CoA reductase)
Source identifiers: BiGG RE3229C, BiGG RE3229R, MetaCyc RXN-14486, Rhea 39251, ModelSEED rxn45904, VMH RE3229C, VMH RE3229R
MetaNetX MNXR103835
